Propoxur
Culex tritaeniorhynchus, Comparative Toxicogenomics Database, MeSH D001074

Propoxur results in decreased activity of protein:
- ACHE (PMID 11129708)
